Reaction: (3R)-3-Hydroxypalmitoyl-[acyl-carrier protein] <-> H2O + trans-Hexadec-2-enoyl-[acp] (SABIO-RK)
Pathways: Fatty acid biosynthesis; Fatty acid metabolism; Metabolic pathways
KEGG Reaction: R04544

Spinacia oleracea: 3-hydroxyoctanoyl-[acyl-carrier-protein] dehydratase (EC 4.2.1.59). Source: Purification and characterizations of beta-Ketoacyl-[acyl-carrier-protein] reductase, beta-hydroxyacyl-[acyl-carrier-protein] dehydrase, and enoyl-[acyl-carrier-protein] reductase from Spinacia oleracea leaves (PMID 6756317).
  - H2O + trans-Hexadec-2-enoyl-[acp] => (3R)-3-Hydroxypalmitoyl-[acyl-carrier protein]; tissue leaf; 25 °C; Km(trans-Hexadec-2-enoyl-[acp]) 2.9e-06 M, concentration(unknown compound) 0.000105 mg/ml, concentration(trans-Hexadec-2-enoyl-[acp]) 0 to 1.5e-05 M, Vmax 0.0003383 mol s^-1 g^-1